YybA regulon
Paenibacillus sp. JDR-2, RegPrecise 3

Biological process: Polyamine homeostasis
Regulator family: MarR
Regulator locus tag: Pjdr2_5021
Regulog: YybA - Bacillales
Regulator type: Transcription factor
Regulation mode: repressor
Size: 2 genes in 2 operons
Method: comparative genomics reconstruction; positions are relative to the first gene's start codon

Regulated operons:
- yybA. Site: TTATTGTTGTAAATGCAACAAATT at -47 (score 6.7). Genes: yybA (Pjdr2_5021): Transcriptional regulator, MarR family.
- yyaT. Site: AATTTGTTGCATTTACAACAATAA at -109 (score 6.7). Genes: yyaT (Pjdr2_5022): Putative GCN5-related N-acetyltransferase.
